Reaction: 3 ATP + L-Valine + L-Cysteine + L-2-Aminoadipate <-> 3 Diphosphate + 3 AMP + delta(L-2-Aminoadipyl)-L-cysteinyl-D-valine (SABIO-RK)